A KEGG ortholog group

[Reactions catalysed]
- Medicarpin + NADPH + H+ <=> (-)-Vestitol + NADP+ (R07739)

[Pathways]
- Isoflavonoid biosynthesis (map00943)
- Biosynthesis of secondary metabolites (map01110)

[Functional classification]
- Enzymes > 1. Oxidoreductases > 1.23  Reducing C-O-C group as acceptor > 1.23.1  With NADH or NADPH as donor > 1.23.1.-

The ortholog described above: pterocarpan reductase
KEGG ortholog K13266
Symbol: PTR
EC: 1.23.1.-

[Cross-references]
- RN: R07739

[References]
- Akashi T et al. Identification of cDNAs encoding pterocarpan reductase involved in isoflavan phytoalexin biosynthesis in Lotus japonicus by EST mining. FEBS Lett 580:5666-70 (2006) doi:10.1016/j.febslet.2006.09.016
